stearate biosynthesis II (bacteria and plants)

Organism: Synechococcus elongatus PCC 7942
Source: SynelCyc 26.5

Identifier: PWY-5989
Synonyms: stearic acid biosynthesis
Pathway class: Stearate Biosynthesis
Linked pathways: a stearoyl-[acp] -> heptadecane biosynthesis; a palmitoyl-[acp] -> palmitate biosynthesis II (bacteria and plants); palmitate -> palmitate biosynthesis II (bacteria and plants)

Reaction steps:
1. a palmitoyl-[acp] + malonyl-CoA + H+ => a 3-oxooctadecanoyl-[acp] + CO2 + coenzyme A (EC 2.3.1.41; RXN-9632)
   no enzyme is linked to this step in the database
2. a 3-oxooctadecanoyl-[acp] + NADPH + H+ => a (3R)-3-hydroxyoctadecanoyl-[acp] + NADP+ (EC 2.3.1.86, 1.1.1.100; RXN-9633)
   enzyme: 3-oxoacyl-(acyl-carrier-protein) reductase, encoded by fabG (SYNPCC7942_0684)
   enzyme: 3-oxoacyl-(acyl-carrier protein) reductase, gene not recorded
3. a (3R)-3-hydroxyoctadecanoyl-[acp] => a (2E)-octadec-2-enoyl-[acp] + H2O (EC 2.3.1.86, 4.2.1.59; RXN-9634)
   no enzyme is linked to this step in the database
4. a (2E)-octadec-2-enoyl-[acp] + NADH + H+ => a stearoyl-[acp] + NAD+ (EC 1.3.1.9; RXN-9635)
   no enzyme is linked to this step in the database
5. a stearoyl-[acp] + H2O => stearate + a soluble [acyl-carrier protein] + H+ (EC 3.1.2.14; RXN-9548)
   no enzyme is linked to this step in the database
6. stearate + coenzyme A + ATP => stearoyl-CoA + AMP + diphosphate (EC 6.2.1.3; RXN-16380)
   no enzyme is linked to this step in the database

Genes (4): fabG, fabZ, fabI, fadD
